Relations of Homo sapiens VAC14-AS1 in Comparative Toxicogenomics Database, through Pathway Commons

VAC14-AS1 is affected by bisphenol A [PMID 31715268]; propofol [PMID 35238236]; sodium arsenite [PMID 34032870].